Polypeptide chain elongation in Rhodopseudomonas palustris (strain ATCC BAA-98 / CGA009)

Class: Protein biosynthesis

Member: Elongation factor P, gene efp (RPA2513), UniProt Q6N6V1
  Location: Cytoplasm
  Function: Involved in peptide bond synthesis. Stimulates efficient translation and peptide-bond synthesis on native or reconstituted 70S ribosomes in vitro. Probably functions indirectly by altering the affinity of the ribosome for aminoacyl-tRNA, thus increasing their reactivity as acceptors for peptidyl transferase.
  Evidence for the pathway: by sequence model
